A KEGG organism pathway
Organism: Homo sapiens (human) (Eukaryotes > Animals > Mammals > Primates)

Reaction sequence 1:
(1) (6Z,9Z,12Z,15Z,18Z,21Z)-Tetracosahexaenoyl-CoA => (2E,6Z,9Z,12Z,15Z,18Z,21Z)-Tetracosaheptaenoyl-CoA. (6Z,9Z,12Z,15Z,18Z,21Z)-Tetracosahexaenoyl-CoA + Oxygen <=> (2E,6Z,9Z,12Z,15Z,18Z,21Z)-Tetracosaheptaenoyl-CoA + Hydrogen peroxide (R07934, EC 1.3.3.6). Catalysed by acyl-CoA oxidase: ACOX1 (51), ACOX3 (8310).
(2) (2E,6Z,9Z,12Z,15Z,18Z,21Z)-Tetracosaheptaenoyl-CoA => (3R,6Z,9Z,12Z,15Z,18Z,21Z)-3-Hydroxytetracosahexaenoyl-CoA. (3R,6Z,9Z,12Z,15Z,18Z,21Z)-3-Hydroxytetracosahexaenoyl-CoA <=> (2E,6Z,9Z,12Z,15Z,18Z,21Z)-Tetracosaheptaenoyl-CoA + H2O (R07935, EC 4.2.1.119). Catalysed by (3R)-3-hydroxyacyl-CoA dehydrogenase / 3a,7a,12a-trihydroxy-5b-cholest-24-enoyl-CoA hydratase / enoyl-CoA hydratase 2: HSD17B4 (3295).
(3) (3R,6Z,9Z,12Z,15Z,18Z,21Z)-3-Hydroxytetracosahexaenoyl-CoA => (6Z,9Z,12Z,15Z,18Z,21Z)-3-Oxotetracosahexaenoyl-CoA. (3R,6Z,9Z,12Z,15Z,18Z,21Z)-3-Hydroxytetracosahexaenoyl-CoA + NAD+ <=> (6Z,9Z,12Z,15Z,18Z,21Z)-3-Oxotetracosahexaenoyl-CoA + NADH + H+ (R07936, EC 1.1.1.-). Catalysed by (3R)-3-hydroxyacyl-CoA dehydrogenase / 3a,7a,12a-trihydroxy-5b-cholest-24-enoyl-CoA hydratase / enoyl-CoA hydratase 2: HSD17B4.
(4) (6Z,9Z,12Z,15Z,18Z,21Z)-3-Oxotetracosahexaenoyl-CoA => (4Z,7Z,10Z,13Z,16Z,19Z)-Docosahexaenoyl-CoA. (4Z,7Z,10Z,13Z,16Z,19Z)-Docosahexaenoyl-CoA + Acetyl-CoA <=> CoA + (6Z,9Z,12Z,15Z,18Z,21Z)-3-Oxotetracosahexaenoyl-CoA (R07937, EC 2.3.1.16, 2.3.1.176). Catalysed by acetyl-CoA acyltransferase 1: ACAA1 (30); sterol carrier protein 2: SCP2 (6342).
(5) New starting compound: (6Z,9Z,12Z,15Z,18Z)-Tetracosapentaenoyl-CoA => (2E,6Z,9Z,12Z,15Z,18Z)-Tetracosahexaenoyl-CoA. (6Z,9Z,12Z,15Z,18Z)-Tetracosapentaenoyl-CoA + Oxygen <=> (2E,6Z,9Z,12Z,15Z,18Z)-Tetracosahexaenoyl-CoA + Hydrogen peroxide (R07950, EC 1.3.3.6). Catalysed by acyl-CoA oxidase: ACOX1, ACOX3.
(6) (2E,6Z,9Z,12Z,15Z,18Z)-Tetracosahexaenoyl-CoA => (3R,6Z,9Z,12Z,15Z,18Z)-3-Hydroxytetracosapentaenoyl-CoA. (3R,6Z,9Z,12Z,15Z,18Z)-3-Hydroxytetracosapentaenoyl-CoA <=> (2E,6Z,9Z,12Z,15Z,18Z)-Tetracosahexaenoyl-CoA + H2O (R07951, EC 4.2.1.119). Catalysed by (3R)-3-hydroxyacyl-CoA dehydrogenase / 3a,7a,12a-trihydroxy-5b-cholest-24-enoyl-CoA hydratase / enoyl-CoA hydratase 2: HSD17B4.
(7) (3R,6Z,9Z,12Z,15Z,18Z)-3-Hydroxytetracosapentaenoyl-CoA => (6Z,9Z,12Z,15Z,18Z)-3-Oxotetracosapentaenoyl-CoA. (3R,6Z,9Z,12Z,15Z,18Z)-3-Hydroxytetracosapentaenoyl-CoA + NAD+ <=> (6Z,9Z,12Z,15Z,18Z)-3-Oxotetracosapentaenoyl-CoA + NADH + H+ (R07952, EC 1.1.1.-). Catalysed by (3R)-3-hydroxyacyl-CoA dehydrogenase / 3a,7a,12a-trihydroxy-5b-cholest-24-enoyl-CoA hydratase / enoyl-CoA hydratase 2: HSD17B4.
(8) (6Z,9Z,12Z,15Z,18Z)-3-Oxotetracosapentaenoyl-CoA => (4Z,7Z,10Z,13Z,16Z)-Docosapentaenoyl-CoA. (4Z,7Z,10Z,13Z,16Z)-Docosapentaenoyl-CoA + Acetyl-CoA <=> CoA + (6Z,9Z,12Z,15Z,18Z)-3-Oxotetracosapentaenoyl-CoA (R07953, EC 2.3.1.16, 2.3.1.176). Catalysed by acetyl-CoA acyltransferase 1: ACAA1; sterol carrier protein 2: SCP2.

Further reactions:
  (4Z,7Z,10Z,13Z,16Z,19Z)-Docosahexaenoyl-CoA => (4Z,7Z,10Z,13Z,16Z,19Z)-Docosahexaenoic acid. (4Z,7Z,10Z,13Z,16Z,19Z)-Docosahexaenoyl-CoA + H2O <=> CoA + (4Z,7Z,10Z,13Z,16Z,19Z)-Docosahexaenoic acid (R08180, EC 3.1.2.2). Catalysed by acyl-coenzyme A thioesterase 1/2/4: ACOT2 (10965), ACOT7 (11332), ACOT4 (122970), ACOT1 (641371).
  Palmitoyl-CoA => Hexadecanoic acid. Palmitoyl-CoA + H2O <=> CoA + Hexadecanoic acid (R01274, EC 3.1.2.2). Catalysed by acyl-coenzyme A thioesterase 1/2/4: ACOT2, ACOT7, ACOT4, ACOT1.
  Palmitoyl-CoA => 3-Oxostearoyl-CoA + CO2 + CoA. Malonyl-CoA + Palmitoyl-CoA <=> 3-Oxostearoyl-CoA + CoA + CO2 (R07758, EC 2.3.1.199). Catalysed by elongation of very long chain fatty acids protein 6: ELOVL6 (79071).
  3-Oxostearoyl-CoA + NADPH + H+ => NADP+ + 3-Hydroxyoctadecanoyl-CoA. 3-Oxostearoyl-CoA + NADPH + H+ <=> 3-Hydroxyoctadecanoyl-CoA + NADP+ (R07759, EC 1.1.1.330). Catalysed by 17beta-estradiol 17-dehydrogenase / very-long-chain 3-oxoacyl-CoA reductase: HSD17B12 (51144).
  3-Hydroxyoctadecanoyl-CoA => (2E)-Octadecenoyl-CoA. 3-Hydroxyoctadecanoyl-CoA <=> (2E)-Octadecenoyl-CoA + H2O (R07760, EC 4.2.1.134). Catalysed by very-long-chain (3R)-3-hydroxyacyl-CoA dehydratase: HACD2 (201562), HACD4 (401494), HACD3 (51495), HACD1 (9200).
  NADPH + H+ + (2E)-Octadecenoyl-CoA => Stearoyl-CoA. (2E)-Octadecenoyl-CoA + NADPH + H+ <=> Stearoyl-CoA + NADP+ (R07761, EC 1.3.1.93). Catalysed by very-long-chain enoyl-CoA reductase: TECR (9524).
  Stearoyl-CoA => Oleoyl-CoA. Stearoyl-CoA + 2 Ferrocytochrome b5 + Oxygen + 2 H+ <=> Oleoyl-CoA + 2 Ferricytochrome b5 + 2 H2O (R02222, EC 1.14.19.1). Catalysed by stearoyl-CoA desaturase (Delta-9 desaturase): SCD (6319), SCD5 (79966).
  Oleoyl-CoA => (9Z)-Octadecenoic acid. Oleoyl-CoA + H2O <=> CoA + (9Z)-Octadecenoic acid (R08176, EC 3.1.2.2). Catalysed by acyl-coenzyme A thioesterase 1/2/4: ACOT2, ACOT7, ACOT4, ACOT1.
  Linoleoyl-CoA => gamma-Linolenoyl-CoA. Linoleoyl-CoA + 2 Ferrocytochrome b5 + Oxygen + 2 H+ <=> gamma-Linolenoyl-CoA + 2 Ferricytochrome b5 + 2 H2O (R03814, EC 1.14.19.3). Catalysed by acyl-CoA 6-desaturase (Delta-6 desaturase): FADS2 (9415).
  gamma-Linolenoyl-CoA => (6Z,9Z,12Z)-Octadecatrienoic acid. gamma-Linolenoyl-CoA + H2O <=> CoA + (6Z,9Z,12Z)-Octadecatrienoic acid (R08181, EC 3.1.2.2). Catalysed by acyl-coenzyme A thioesterase 1/2/4: ACOT2, ACOT7, ACOT4, ACOT1.
  Linoleoyl-CoA => Linoleate. Linoleoyl-CoA + H2O <=> CoA + Linoleate (R08177, EC 3.1.2.2). Catalysed by acyl-coenzyme A thioesterase 1/2/4: ACOT2, ACOT7, ACOT4, ACOT1.
  (9Z,12Z,15Z)-Octadecatrienoyl-CoA => (6Z,9Z,12Z,15Z)-Octadecatetraenoyl-CoA. (9Z,12Z,15Z)-Octadecatrienoyl-CoA + 2 Ferrocytochrome b5 + Oxygen + 2 H+ <=> (6Z,9Z,12Z,15Z)-Octadecatetraenoyl-CoA + 2 Ferricytochrome b5 + 2 H2O (R07933, EC 1.14.19.3). Catalysed by acyl-CoA 6-desaturase (Delta-6 desaturase): FADS2.
  (9Z,12Z,15Z)-Octadecatrienoyl-CoA => (9Z,12Z,15Z)-Octadecatrienoic acid. (9Z,12Z,15Z)-Octadecatrienoyl-CoA + H2O <=> CoA + (9Z,12Z,15Z)-Octadecatrienoic acid (R08178, EC 3.1.2.2). Catalysed by acyl-coenzyme A thioesterase 1/2/4: ACOT2, ACOT7, ACOT4, ACOT1.
  Oleoyl-CoA => (6Z,9Z)-Octadecadienoyl-CoA. Oleoyl-CoA + 2 Ferrocytochrome b5 + Oxygen + 2 H+ <=> (6Z,9Z)-Octadecadienoyl-CoA + 2 Ferricytochrome b5 + 2 H2O (R12167, EC 1.14.19.3). Catalysed by acyl-CoA 6-desaturase (Delta-6 desaturase): FADS2.
  Stearoyl-CoA => Octadecanoic acid. Stearoyl-CoA + H2O <=> CoA + Octadecanoic acid (R08174, EC 3.1.2.2). Catalysed by acyl-coenzyme A thioesterase 1/2/4: ACOT2, ACOT7, ACOT4, ACOT1.
  Eicosanoyl-CoA => Icosanoic acid. Eicosanoyl-CoA + H2O <=> CoA + Icosanoic acid (R08175, EC 3.1.2.2). Catalysed by acyl-coenzyme A thioesterase 1/2/4: ACOT2, ACOT7, ACOT4, ACOT1.
  (9Z,12Z,15Z,18Z,21Z)-Tetracosapentaenoyl-CoA => (6Z,9Z,12Z,15Z,18Z,21Z)-Tetracosahexaenoyl-CoA. (9Z,12Z,15Z,18Z,21Z)-Tetracosapentaenoyl-CoA + 2 Ferrocytochrome b5 + Oxygen + 2 H+ <=> (6Z,9Z,12Z,15Z,18Z,21Z)-Tetracosahexaenoyl-CoA + 2 Ferricytochrome b5 + 2 H2O (R11110, EC 1.14.19.3). Catalysed by acyl-CoA 6-desaturase (Delta-6 desaturase): FADS2.
  (9Z,12Z,15Z,18Z)-Tetracosatetraenoyl-CoA => (6Z,9Z,12Z,15Z,18Z)-Tetracosapentaenoyl-CoA. (9Z,12Z,15Z,18Z)-Tetracosatetraenoyl-CoA + 2 Ferrocytochrome b5 + Oxygen + 2 H+ <=> (6Z,9Z,12Z,15Z,18Z)-Tetracosapentaenoyl-CoA + 2 Ferricytochrome b5 + 2 H2O (R11111, EC 1.14.19.3). Catalysed by acyl-CoA 6-desaturase (Delta-6 desaturase): FADS2.
  Icosenoyl-CoA => (8Z,11Z)-Icosadienoyl-CoA. Icosenoyl-CoA + 2 Ferrocytochrome b5 + Oxygen + 2 H+ <=> (8Z,11Z)-Icosadienoyl-CoA + 2 Ferricytochrome b5 + 2 H2O (R12168, EC 1.14.19.3). Catalysed by acyl-CoA 6-desaturase (Delta-6 desaturase): FADS2.
  (8Z,11Z)-Icosadienoyl-CoA => (5Z,8Z,11Z)-Icosatrienoyl-CoA. (8Z,11Z)-Icosadienoyl-CoA + 2 Ferrocytochrome b5 + Oxygen + 2 H+ <=> (5Z,8Z,11Z)-Icosatrienoyl-CoA + 2 Ferricytochrome b5 + 2 H2O (R12169, EC 1.14.19.44). Catalysed by acyl-CoA (8-3)-desaturase (Delta-5 desaturase): FADS1 (3992).
  (11Z,14Z,17Z)-Icosatrienoyl-CoA => (8Z,11Z,14Z,17Z)-Icosatetraenoyl-CoA. (11Z,14Z,17Z)-Icosatrienoyl-CoA + 2 Ferrocytochrome b5 + Oxygen + 2 H+ <=> (8Z,11Z,14Z,17Z)-Icosatetraenoyl-CoA + 2 Ferricytochrome b5 + 2 H2O (R12170, EC 1.14.19.3). Catalysed by acyl-CoA 6-desaturase (Delta-6 desaturase): FADS2.
  (8Z,11Z,14Z,17Z)-Icosatetraenoyl-CoA => (5Z,8Z,11Z,14Z,17Z)-Icosapentaenoyl-CoA. (8Z,11Z,14Z,17Z)-Icosatetraenoyl-CoA + 2 Ferrocytochrome b5 + Oxygen + 2 H+ <=> (5Z,8Z,11Z,14Z,17Z)-Icosapentaenoyl-CoA + 2 Ferricytochrome b5 + 2 H2O (R11060, EC 1.14.19.44). Catalysed by acyl-CoA (8-3)-desaturase (Delta-5 desaturase): FADS1.
  (5Z,8Z,11Z,14Z,17Z)-Icosapentaenoyl-CoA => (5Z,8Z,11Z,14Z,17Z)-Icosapentaenoic acid. (5Z,8Z,11Z,14Z,17Z)-Icosapentaenoyl-CoA + H2O <=> CoA + (5Z,8Z,11Z,14Z,17Z)-Icosapentaenoic acid (R08179, EC 3.1.2.2). Catalysed by acyl-coenzyme A thioesterase 1/2/4: ACOT2, ACOT7, ACOT4, ACOT1.
  (11Z,14Z)-Icosadienoyl-CoA => 8,11,14-Eicosatrienoyl-CoA. (11Z,14Z)-Icosadienoyl-CoA + 2 Ferrocytochrome b5 + Oxygen + 2 H+ <=> 8,11,14-Eicosatrienoyl-CoA + 2 Ferricytochrome b5 + 2 H2O (R12171, EC 1.14.19.3). Catalysed by acyl-CoA 6-desaturase (Delta-6 desaturase): FADS2.
  8,11,14-Eicosatrienoyl-CoA => Dihomo-gamma-linolenate. 8,11,14-Eicosatrienoyl-CoA + H2O <=> CoA + Dihomo-gamma-linolenate (R08182, EC 3.1.2.2). Catalysed by acyl-coenzyme A thioesterase 1/2/4: ACOT2, ACOT7, ACOT4, ACOT1.
  8,11,14-Eicosatrienoyl-CoA => Arachidonyl-CoA. 8,11,14-Eicosatrienoyl-CoA + 2 Ferrocytochrome b5 + Oxygen + 2 H+ <=> Arachidonyl-CoA + 2 Ferricytochrome b5 + 2 H2O (R11059, EC 1.14.19.44). Catalysed by acyl-CoA (8-3)-desaturase (Delta-5 desaturase): FADS1.
  Arachidonyl-CoA => Arachidonate. Arachidonyl-CoA + H2O <=> CoA + Arachidonate (R08183, EC 3.1.2.2). Catalysed by acyl-coenzyme A thioesterase 1/2/4: ACOT2, ACOT7, ACOT4, ACOT1.
  Palmitoyl-CoA => Sapienoyl-CoA. Palmitoyl-CoA + 2 Ferrocytochrome b5 + Oxygen + 2 H+ <=> Sapienoyl-CoA + 2 Ferricytochrome b5 + 2 H2O (R12172, EC 1.14.19.3). Catalysed by acyl-CoA 6-desaturase (Delta-6 desaturase): FADS2.
  Palmitoyl-CoA => Palmitoleoyl-CoA. Palmitoyl-CoA + 2 Ferrocytochrome b5 + Oxygen + 2 H+ <=> Palmitoleoyl-CoA + 2 Ferricytochrome b5 + 2 H2O (R12173, EC 1.14.19.1). Catalysed by stearoyl-CoA desaturase (Delta-9 desaturase): SCD, SCD5.

Other genes on the map:
  ELOVL2 (54898): ELOVL fatty acid elongase 2 [K10205; EC 2.3.1.199]
  BAAT (570): bile acid-CoA:amino acid N-acyltransferase [K00659; EC 2.3.1.65, 3.1.2.27, 3.1.2.2]
  ELOVL5 (60481): ELOVL fatty acid elongase 5 [K10244; EC 2.3.1.199]
  ELOVL1 (64834): ELOVL fatty acid elongase 1 [K10247; EC 2.3.1.199]
  ELOVL4 (6785): ELOVL fatty acid elongase 4 [K10249; EC 2.3.1.199]
  ELOVL7 (79993): ELOVL fatty acid elongase 7 [K10250; EC 2.3.1.199]
  ELOVL3 (83401): ELOVL fatty acid elongase 3 [K10248; EC 2.3.1.199]

Compounds on the reference map, across all species:
Palmitoyl-CoA; Arachidonate; Hexadecanoic acid; Stearoyl-CoA; Oleoyl-CoA; (9Z)-Octadecenoic acid; Oleoyl-[acyl-carrier protein]; Octadecanoic acid; Linoleate; Eicosanoyl-CoA; Linoleoyl-CoA; Arachidonyl-CoA; gamma-Linolenoyl-CoA; Dihomo-gamma-linolenate; 8,11,14-Eicosatrienoyl-CoA; Octadecanoyl-[acyl-carrier protein]; Hexadecanoyl-[acp]; Icosanoic acid; (6Z,9Z,12Z)-Octadecatrienoic acid; (9Z,12Z,15Z)-Octadecatrienoic acid; (5Z,8Z,11Z,14Z,17Z)-Icosapentaenoic acid; (4Z,7Z,10Z,13Z,16Z,19Z)-Docosahexaenoic acid; Docosanoic acid; Erucic acid; Tetracosanoic acid; (15Z)-Tetracosenoic acid; Linoleoyl-[acyl-carrier protein]; alpha-Linolenoyl-ACP; (9Z,12Z,15Z)-Octadecatrienoyl-CoA; (6Z,9Z,12Z,15Z)-Octadecatetraenoyl-CoA; (8Z,11Z,14Z,17Z)-Icosatetraenoyl-CoA; (5Z,8Z,11Z,14Z,17Z)-Icosapentaenoyl-CoA; (7Z,10Z,13Z,16Z,19Z)-Docosapentaenoyl-CoA; (9Z,12Z,15Z,18Z,21Z)-Tetracosapentaenoyl-CoA; (6Z,9Z,12Z,15Z,18Z,21Z)-Tetracosahexaenoyl-CoA; (4Z,7Z,10Z,13Z,16Z,19Z)-Docosahexaenoyl-CoA; (7Z,10Z,13Z,16Z)-Docosatetraenoyl-CoA; (9Z,12Z,15Z,18Z)-Tetracosatetraenoyl-CoA; (6Z,9Z,12Z,15Z,18Z)-Tetracosapentaenoyl-CoA; (4Z,7Z,10Z,13Z,16Z)-Docosapentaenoyl-CoA; (11Z,14Z,17Z)-Icosatrienoyl-CoA; (11Z,14Z)-Icosadienoyl-CoA; (7Z,10Z,13Z,16Z,19Z)-Docosapentaenoic acid; Icosatrienoic acid; Icosadienoic acid; Icosenoic acid; Adrenic acid; Docosanoyl-CoA; Tetracosanoyl-CoA; Icosenoyl-CoA; Docosenoyl-CoA; Tetracosenoyl-CoA; (13Z,16Z)-Docosadienoic acid; (13Z,16Z)-Docosadienoyl-CoA

The pathway described above: Biosynthesis of unsaturated fatty acids - Homo sapiens (human)
KEGG pathway hsa01040
Class: Metabolism > Lipid metabolism

Modules complete in this genome:
  Fatty acid elongation in endoplasmic reticulum (M00415)
  beta-Oxidation, peroxisome, VLCFA (M00861)

Diseases:
  H00407
  Peroxisomal beta-oxidation enzyme deficiency

References:
  Jakobsson A et al. Fatty acid elongases in mammals: their regulation and roles in metabolism. Prog Lipid Res 45:237-49 (2006) doi:10.1016/j.plipres.2006.01.004
  Moon YA and Horton JD. Identification of two mammalian reductases involved in the two-carbon fatty acyl elongation cascade. J Biol Chem 278:7335-43 (2003) doi:10.1074/jbc.M211684200
  Han G et al. The Saccharomyces cerevisiae YBR159w gene encodes the 3-ketoreductase of the microsomal fatty acid elongase. J Biol Chem 277:35440-9 (2002) doi:10.1074/jbc.M205620200
  Su HM et al. Peroxisomal straight-chain Acyl-CoA oxidase and D-bifunctional protein are essential for the retroconversion step in docosahexaenoic acid synthesis. J Biol Chem 276:38115-20 (2001) doi:10.1074/jbc.M106326200
  Huyghe S et al. Peroxisomal multifunctional protein-2: the enzyme, the patients and the knockout mouse model. Biochim Biophys Acta 1761:973-94 (2006) doi:10.1016/j.bbalip.2006.04.006
  Denic V and Weissman JS. A molecular caliper mechanism for determining very long-chain fatty acid length. Cell 130:663-77 (2007) doi:10.1016/j.cell.2007.06.031
